Clofibrate Predicted Metabolism Pathway new (PW176009)

Organism: Homo sapiens
Category: Metabolic

Proteins:
Cytochrome P450 3A4 (CYP3A4, P08684)

Compounds and other labels in the diagram:
Clofibrate; Liver

Description:
Metabolites of Clofibrate are predicted with biotransformer.

References:
PMID 35536252